MNXR202644: reaction in the MetaNetX namespace

Reaction: CO2 (MNXM13) + tridecane (MNXM725808) = tetradecanoate (MNXM314) + hnu (MNXM517)
Not balanced or not checked.
Compounds:
- CO2 (MNXM13; chebi:16526), CO2, charge 0, SMILES O=C=O
- tridecane (MNXM725808; chebi:35998), C13H28, charge 0, SMILES CCCCCCCCCCCCC
- tetradecanoate (MNXM314; chebi:30807), C14H27O2, charge -1, SMILES CCCCCCCCCCCCCC(=O)[O-]
- hnu (MNXM517; chebi:30212)

The same reaction in each source database:
- Rhea 77379: hnu + tetradecanoate + H(+) = tridecane + CO2
